Ifngr1 (MGI:MGI:107655)
GO-CAM causal activity model. Organism: Mus musculus.

Annotated activities:
- Ifngr1 acts causally upstream of or within defense response to virus [mutant phenotype: PMID 25268627]